L-tryptophan degradation II (via pyruvate)

Organisms with evidence: Klebsiella aerogenes, Symbiobacterium thermophilum, Arabidopsis thaliana, Homo sapiens, Saccharomyces cerevisiae, Corynebacterium striatum, Streptococcus anginosus, Escherichia coli str. K-12 substr. MG1655, Ruegeria pomeroyi DSS-3, Roseovarius nubinhibens ISM, Corynebacterium sp., Gallus gallus, Fusobacterium nucleatum, Salmonella enterica subsp. enterica serovar Typhimurium str. LT2
Source: MetaCyc

Steps:
1. L-tryptophan <=> indole + 2-aminoprop-2-enoate (RXN-15578)
   enzyme: tryptophanase, gene not recorded (protein tryptophanase subunit); cofactors: pyridoxal 5'-phosphate; activated by indole (allosteric), ammonium (allosteric), K+ (allosteric); inhibited by anthranilate (competitive), L-phenylalanine (competitive)
   enzyme: tryptophanase [Enterobacter aerogenes], encoded by tnaA (Q59342); cofactors: pyridoxal 5'-phosphate
   enzyme: tryptophanase [Symbiobacterium thermophilum], encoded by tna1 (STH441); cofactors: pyridoxal 5'-phosphate
2. 2-aminoprop-2-enoate => 2-iminopropanoate (RXN-15124; spontaneous)
   enzyme: Cystine lyase CORI3 [Arabidopsis thaliana], encoded by CORI3 (At4g23600)
   enzyme: Cystathionine gamma-lyase [Homo sapiens], encoded by CTH (P32929)
   enzyme: Putative cystathionine beta-lyase [Saccharomyces cerevisiae], encoded by IRC7 (YFR055W); located in cytoplasm
   enzyme: Cystathionine beta-lyase [Saccharomyces cerevisiae], encoded by STR3 (YGL184C); located in peroxisomal membrane
   enzyme: Cysteine-S-conjugate beta-lyase [Corynebacterium striatum], encoded by metC (Q64HC5)
   enzyme: enzyme [Streptococcus anginosus], encoded by lcd (Q8L0M8)
   enzyme: Kynurenine--oxoglutarate transaminase 3 [Homo sapiens], encoded by CCBL2 (Q6YP21)
   enzyme: Kynurenine--oxoglutarate transaminase 1 [Homo sapiens], encoded by CCBL1 (Q16773)
   enzyme: Cystathionine beta-lyase, chloroplastic [Arabidopsis thaliana], encoded by CBL1 (At3g57050)
   enzyme: Cysteine synthase B [Escherichia coli], encoded by cysM (b2421); located in cytosol
   enzyme: Cysteine synthase A [Escherichia coli], encoded by cysK (b2414); located in cytosol
   enzyme: L-cysteate sulfo-lyase [Ruegeria pomeroyi], encoded by cuyA (SPOA0158)
   enzyme: L-cysteate sulfo-lyase [Roseovarius nubinhibens], encoded by cuyA (ISM_09626)
   enzyme: D-cysteine desulfhydrase [Escherichia coli], encoded by dcyD (b1919); located in cytosol
   enzyme: L-serine dehydratase/L-threonine deaminase [Homo sapiens], encoded by SDS (P20132)
   enzyme: Serine dehydratase-like [Homo sapiens], encoded by SDSL (Q96GA7)
   enzyme: L-threonine dehydratase catabolic TdcB [Escherichia coli], encoded by tdcB (b3117); located in cytosol
   enzyme: enzyme [Corynebacterium sp.], encoded by sdaA (Q8NQ09)
   enzyme: L-serine dehydratase TdcG [Escherichia coli], encoded by tdcG (b4471)
   enzyme: L-serine dehydratase 1 [Escherichia coli], encoded by sdaA (b1814); located in cytosol
   enzyme: L-serine dehydratase 2 [Escherichia coli], encoded by sdaB (b2797)
   enzyme: D-serine dehydratase [Escherichia coli], encoded by dsdA (b2366); located in cytosol
   enzyme: D-serine dehydratase [Gallus gallus], encoded by chDSD (A9CP13)
   enzyme: enzyme [Fusobacterium nucleatum], encoded by cdl (Q8L0X3)
   enzyme: Protein MalY [Escherichia coli], encoded by malY (b1622); located in cytosol
   enzyme: Cystathionine beta-lyase MetC [Escherichia coli], encoded by metC (b3008); located in cytosol
   enzyme: UPF0597 protein YhaM [Escherichia coli], encoded by cyuA (b4470); located in cytosol
   enzyme: Tryptophanase [Escherichia coli], encoded by tnaA (b3708); located in cytosol
3. 2-iminopropanoate + H2O => pyruvate + ammonium (EC 3.5.99.10; RXN-15127; spontaneous)
   enzyme: 2-iminopropanoate deaminase [Salmonella enterica], encoded by ridA (STM4458)

Genes (27): tnaA, tna1, CORI3, CTH, IRC7, STR3, metC, lcd, CCBL2, CCBL1, CBL1, cysM, cysK, cuyA, dcyD, SDS, SDSL, tdcB, sdaA, tdcG, sdaB, dsdA, chDSD, cdl, malY, cyuA, ridA

Identifier: TRYPDEG-PWY
Synonyms: L-tryptophan degradation II (via pyruvic acid )
Pathway class: L-tryptophan Degradation
Expected taxonomic range: Bacteria
